Diabetes-induced cardiac UPS dysfunction
Cellular Protein Quality Control in Diabetic Cardiomyopathy: From Bench to Bedside. Namrita Kaur, et al. Front Cardiovasc Med. 2020;7:585309. PMC7593653, Figure 5

Diabetes-induced cardiac UPS dysfunction. Diabetes induces metabolic alterations in the heart that cause proteasome dysfunction in cardiomyocytes. Proteasome impairment may induce cardiomyopathy through multiple distinct mechanisms such as accumulation of misfolded proteins, enhanced apoptotic activity, contractile dysfunction and activation of calcineurin-NFAT pathway (Left). The E3 ligases regulate key transcription factors involved in DCM (Right). Created with Biorender.com.

Possible Homo sapiens genes, matched automatically to the figure's text: IRS1, PPARA, GATA4, COP1, CUL3, FOXO1, MAF, KEAP1
